A lipid-related gene of Danio rerio (LIPID MAPS Proteome Database).

Catalytic Activity: A very-long-chain acyl-CoA + malonyl-CoA = CoA + a very-long-chain 3-oxoacyl-CoA + CO(2).
Similarity: Belongs to the ELO family.
GO function: fatty acid elongase activity (IDA)
GO process: fatty acid elongation (IDA); fatty acid elongation, unsaturated fatty acid (IDA); long-chain fatty acid biosynthetic process (IDA); very long-chain fatty acid biosynthetic process (IDA)
GO component: integral component of plasma membrane (ISS)
Domains: ELO family

This is elovl5, ELOVL fatty acid elongase 5 (Danio rerio).